A compound

Properties
Formula: C15H20O6
Exact mass: 296.1260
Mol weight: 296.31

The compound described above: Trimethylolpropane triacrylate
KEGG compound C14537
Also called: 2-Ethyl-2-(hydroxymethyl)-1,3-propanediol triacrylate; TMPTA

Cross-references
CAS: 15625-89-5
PubChem: 17395537
ChEBI: 35028
J-GLOBAL: J38.143H
